Regulon: Cobalamin regulon
Species: Chlorobium chlorochromatii CaD3
Database: RegPrecise 3
Biological process: Cobalamin biosynthesis
Effector: Adenosylcobalamin
Regulator family: RF00174
Regulog: Cobalamin - Chlorobiales
Regulator type: RNA regulatory element
Size: 4 genes in 1 operons
Method: comparative genomics reconstruction; positions are relative to the first gene's start codon

Regulated operons:
- btuB7-bluB-cbiP-cobD. Element: TGTTCTTTTACTTGT... at -487 (score 68.6). Genes: btuB7 (Cag_1014): Outer membrane vitamin B12 receptor BtuB; bluB (Cag_1013): Cob(II)yrinic acid a,c-diamide reductase; cbiP (Cag_1012): Cobyric acid synthase; cobD (Cag_1011): L-threonine 3-O-phosphate decarboxylase (EC 4.1.1.81).
